MNXR206040: reaction in the MetaNetX namespace

Reaction: (S)-lactate [side 1] + 2 Ferricytochrome c [side 2] = 2 Ferrocytochrome C [side 2] + 2 H(+) [side 2] + pyruvate [side 1]
Mass and charge balanced. Transport between compartments.
Compounds:
- (S)-lactate (MNXM1371363; chebi:16651), C3H5O3, charge -1, SMILES C[C@H](O)C(=O)[O-]
- Ferricytochrome c (MNXM1582433; vmhM:ficytC), C42H52FeN8O6S2, charge 1, SMILES CN=C(O)C(N)CSC(C)C1=C(C)/C2=C/C3=C(C(C)SCC(N)C(=O)[N-]C)C(C)=C(/C=C4NC(=C\C5=N/C(=C\C1=N2)C(C)=C5CCC(=O)O)/C(CCC(=O)[O-])=C\4C)N3.[Fe+3]
- Ferrocytochrome C (MNXM1582439; vmhM:focytC), C42H52FeN8O6S2, charge 0, SMILES CN=C(O)C(N)CSC(C)C1=C(C)/C2=C/C3=C(C(C)SCC(N)C(=O)[N-]C)C(C)=C(/C=C4NC(=C\C5=N/C(=C\C1=N2)C(C)=C5CCC(=O)O)/C(CCC(=O)[O-])=C\4C)N3.[Fe+2]
- H(+) (MNXM1; mnx:PROTON), H, charge 1, SMILES [H+]
- pyruvate (MNXM23; chebi:15361), C3H3O3, charge -1, SMILES CC(=O)C(=O)[O-]

The same reaction in each source database:
- VMH L_LACDcm: 2 Ferricytochrome c [mitochondrion] + L-lactate [cytosol] => 2 h [cytosol] + Pyruvate [cytosol] + 2 Ferrocytochrome C [mitochondrion]
